enabled by RQT4 Scer
Organism: Saccharomyces cerevisiae S288C
Type: Gene Ontology causal activity model
Gene products: RQT4

Activities:
1. , enabled by RQT4 [GO_REF:0000015]
   part of: ribosome-associated ubiquitin-dependent protein catabolic process [PMID 28757607]